5-D-Glutamyl-D-glutamyl-peptide
KEGG compound C03933
Also called: gamma-D-Glutamyl-D-glutamyl-peptide

[Properties]
  Formula: C10H16N3O6R

[Reactions]
  D-Glutamine + D-Glutamyl-peptide <=> Ammonia + 5-D-Glutamyl-D-glutamyl-peptide (R04012, EC 2.3.2.1)

[Pathways]
  D-Amino acid metabolism (map00470)

[Comment]
  Generic compound in reaction hierarchy

[Cross-references]
  PubChem: 6660
